2-hydroxy-6-oxohepta-2,4-dienoate hydrolase
EC 3.7.1.25
Class: Hydrolases > Acting on carbon-carbon bonds > In ketonic substances
Systematic name: (2Z,4E)-2-hydroxy-6-oxohepta-2,4-dienoate acetylhydrolase
Also called: todF (gene name)

## Reaction
(2Z,4E)-2-hydroxy-6-oxohepta-2,4-dienoate + H2O = (2Z)-2-hydroxypenta-2,4-dienoate + acetate

## Reactions in KEGG
2-Hydroxy-2,4-pentadienoate + Acetate <=> 2-Hydroxy-6-keto-2,4-heptadienoate + H2O (R05138)

## Substrates
(2Z,4E)-2-hydroxy-6-oxohepta-2,4-dienoate; H2O

## Products
(2Z)-2-hydroxypenta-2,4-dienoate; acetate

## Pathways
Xylene degradation (map00622)
Metabolic pathways (map01100)
Microbial metabolism in diverse environments (map01120)

## Comment
A bacterial enzyme that participates in the degradation of toluene and 2-nitrotoluene.

## Orthologs
2-hydroxy-6-oxohepta-2,4-dienoate hydrolase (todF, K10702)

## History
EC 3.7.1.25 created 2019

## References
Kukor JJ and Olsen RH. Genetic organization and regulation of a meta cleavage pathway for catechols produced from catabolism of toluene, benzene, phenol, and cresols by Pseudomonas  pickettii PKO1. J Bacteriol 173:4587-94 (1991) PMID:1856161
Menn FM et al. Location and sequence of the todF gene encoding 2-hydroxy-6-oxohepta-2,4-dienoate hydrolase in Pseudomonas putida F1. Gene 104:91-4 (1991) PMID:1916282
Haigler BE et al. Biodegradation of 2-nitrotoluene by Pseudomonas sp. strain JS42. Appl Environ Microbiol 60:3466-9 (1994) PMID:7944378
